A KEGG ortholog group

Diseases:
- Warburg micro syndrome (H00792)
- Martsolf syndrome (H00797)

Functional classification:
- KEGG Orthology (KO) > Brite Hierarchies > Protein families: genetic information processing > Membrane trafficking
- KEGG Orthology (KO) > Brite Hierarchies > Protein families: signaling and cellular processes > Exosome
- Membrane trafficking > Exocytosis > Small GTPases and associated proteins > Rab associated proteins
- Exosome > Exosomal proteins > Exosomal proteins of other body fluids (saliva and urine)

Name of this ortholog: Rab3 GTPase-activating protein catalytic subunit
KEGG ortholog K18270
Symbol: RAB3GAP1

Genes in model organisms:
- Homo sapiens (human): RAB3GAP1
- Mus musculus (house mouse): Rab3gap1
- Drosophila melanogaster (fruit fly): Rab3GAP1
- Caenorhabditis elegans (nematode): rbg-1
- Arabidopsis thaliana (thale cress): AT5G55060, AT5G58510
- Rattus norvegicus (rat): Rab3gap1
- Danio rerio (zebrafish): rab3gap1
- Oryza sativa japonica (Japanese rice): 4332534

Cross-references:
- GO: 0005097

References:
- Clabecq A et al. Biochemical characterization of Rab3-GTPase-activating protein reveals a mechanism similar to that of Ras-GAP. J Biol Chem 275:31786-91 (2000) doi:10.1074/jbc.M003705200
